Organism: Shewanella amazonensis (strain ATCC BAA-1098 / SB2B)

Sub-pathway: pyridoxal 5'-phosphate from pyridoxamine 5'-phosphate
Step 1 of 1: Pyridoxine/pyridoxamine 5'-phosphate oxidase, gene pdxH (Sama_1961), UniProt A1S710, EC 1.4.3.5
  pyridoxamine 5'-phosphate + O2 + H2O = pyridoxal 5'-phosphate + H2O2 + NH4(+) [RHEA:15817]
  pyridoxine 5'-phosphate + O2 = pyridoxal 5'-phosphate + H2O2 [RHEA:15149]
  Cofactors: FMN
  Function: Catalyzes the oxidation of either pyridoxine 5'-phosphate (PNP) or pyridoxamine 5'-phosphate (PMP) into pyridoxal 5'-phosphate (PLP).
  Evidence for the pathway: by sequence model

Sub-pathway: pyridoxal 5'-phosphate from pyridoxine 5'-phosphate
Step 1 of 1: Pyridoxine/pyridoxamine 5'-phosphate oxidase, gene pdxH (Sama_1961), UniProt A1S710, EC 1.4.3.5
  pyridoxamine 5'-phosphate + O2 + H2O = pyridoxal 5'-phosphate + H2O2 + NH4(+) [RHEA:15817]
  pyridoxine 5'-phosphate + O2 = pyridoxal 5'-phosphate + H2O2 [RHEA:15149]
  Cofactors: FMN
  Evidence for the pathway: by sequence model

Pathway: pyridoxal 5'-phosphate salvage (cofactor metabolism) in Shewanella amazonensis (strain ATCC BAA-1098 / SB2B).
